DCTN1 (dynactin 1)
Signalling relations curated in SPIKE. Organism: Homo sapiens.

- Upstream: HAP1 activates (+) DCTN1. Extracted automatically from Kegg XML filespath:hsa05040
- Interacts with: MAPT [PMID 17932487]; ARF6 (Y2H) [PMID 17145710]; MAGEA6 (Y2H) [PMID 17145710, 17353931]; CASP4 (Y2H) [PMID 17145710]; BZW1 (IP) [PMID 17353931]; DYNC1I1 (IP) [PMID 16189514]; DYNC1I2 (IP) [PMID 16189514]; DISC1 (Y2H) [PMID 17043677, 17145710]; AKTIP (Y2H) [PMID 17145710, 17353931]; CASP7 (IP) [PMID 16189514]; RAB6A [PMID 16902405]; RAD23B (IP) [PMID 16713569]; STAT1 (Y2H) [PMID 20936779]; ZNF512B (Y2H) [PMID 15231748]; HDAC6 [PMID 12024216]; GSTK1 (Y2H) [PMID 17145710, 17353931]; ACTR1B [PMID 12857853]; BBS1 (Y2H) [PMID 18000879]; PGAM1 (IP) [PMID 16169070]; CLIP1 [PMID 16362039]; GRB2 (IP) [PMID 16189514]; CIAO1 (Y2H) [PMID 17145710, 17353931]; MYO3A [PMID 17932487]; CASP2 (IP) [PMID 16189514]; BICD1 [PMID 17139249]
- Interacts with: RFXANK (Y2H) [PMID 17145710, 17353931]; APEX1 (IP) [PMID 16189514]; VHL (Y2H) [PMID 17145710]; VIM (IP) [PMID 16189514]; CASP3 (IP) [PMID 16189514]